# CRK3

Organism: Arabidopsis thaliana
Source: iPTMnet
Note: the organism is that of the substrates

Substrates (phosphorylation sites) (1):
- ERF13 (ethylene-responsive element binding factor 13): Y16 (RLIMS-P); Y207 (RLIMS-P); PMID 31249583, 25969537
